Relations of Homo sapiens DPH7 in Comparative Toxicogenomics Database, through Pathway Commons
Pathway Commons computed the links between genes from records about chemicals. Many just mean that two genes share a chemical or a treatment in the cited papers.

DPH7 has its expression controlled by PPARA [PMID 19710929].
DPH7 is affected by Arsenic [PMID 25304211]; aflatoxin B1 [PMID 27153756, 30157460]; all-trans-retinoic acid [PMID 33167477]; benzo[a]pyrene [PMID 27901495]; copper(II) sulfate [PMID 19549813]; cyclosporin A [PMID 20106945]; doxorubicin [PMID 29803840]; methylisothiazolinone [PMID 31629900]; pirinixic acid [PMID 19710929]; sunitinib [PMID 31533062]; valproic acid [PMID 25979313, 37505509].